Pathway figure: Anerobic metabolic routes in C
Paper: Concerted Up-regulation of Aldehyde/Alcohol Dehydrogenase (ADHE) and Starch in Chlamydomonas reinhardtii Increases Survival under Dark Anoxia. Robert van Lis, et al. J Biol Chem. 2017 Feb 10;292(6):2395-2410. PMC5313109, F1

Caption: Anerobic metabolic routes in C. reinhardtii. Under dark anoxia, starch is metabolized to pyruvate via glycolysis, thereby generating ATP and reducing power (NADH). The network shows a pyruvate branch point with four enzymes. Another branch point is acetyl-CoA that can be used to produce ethanol via ADHE or acetate via the PTA-ACK pathway. Network is simplified by the omission of the subcellular localization of the different enzymes. Fe and Zn indicate the metal in the active site of the alcohol dehydrogenases. To better understand the metabolic responses, the number of oxidizable electrons is indicated for each metabolite. The main fermentation route used by the alga incubated in AIB under dark anoxia is the “PFL-gated pathway,” which consists of PFL, ADHE, and PTA-ACK.
